Causal activity model. Organism: Mus musculus.

1. cysteine-type endopeptidase activity, enabled by Lgmn [direct assay: PMID 37347855]
   input: Mpeg1 [PMID 37347855]
   part of: protein maturation [PMID 37347855]
   directly positively regulates (+) step 2 (Mpeg1 wide pore channel activity) [direct assay: PMID 37347855]
2. wide pore channel activity, enabled by Mpeg1 [direct assay: PMID 37347855]
   input: protein [PMID 37347855]
   occurs in: phagocytic vesicle membrane (part of dendritic cell) [PMID 37347855]
   part of: antigen processing and presentation of exogenous peptide antigen via MHC class I [PMID 37347855]
   provides input for step 3 (Tapbp peptide antigen binding) [direct assay: PMID 37347855]
3. peptide antigen binding, enabled by Tapbp [direct assay: PMID 12788224]
   part of: antigen processing and presentation of exogenous peptide antigen via MHC class I, TAP-dependent [PMID 9716645]

Gene products: Lgmn, Mpeg1, Tapbp

Model: Mpeg1/perforin-2 forms a pore for to deliver antigens for cross-presentation (Mouse)